Candidate Homo sapiens genes, from OCR of the figure and alias matching: PTEN, GLI2, GLI1, RHEB, DEPTOR, GLI3, GSK3B

Caption: Connection between the PI3K/AKT/mTOR pathway and GLI activity. Increased Akt activity leads to increased GLI2 activity due to inhibition of degradation via PKA/CK1/GSK3β. IGF-induced activation of PI3K/AKT leads to increased expression of GLI1/2. Active RAS/MEK/AKT leads to increased nuclear localization of GLI1. Rapamycin inhibition of mTORC1 leads to increased PP2A activity, followed by decreased nuclear localization and transcriptional activity of GLI3 (but not GLI1 or GLI2). Glaucocalyxin A inhibits AKT. S6K1 phosphorylates GLI1 at p.Ser84, leading to increased nuclear location of GLI1. This effect could however not be confirmed by KD of S6K1. mTORC1-mediated inhibition of 4E-BP1 has been demonstrated to be required for canonical Hh signaling.
Paper: Crosstalk of Hedgehog and mTORC1 Pathways. Lasse Jonsgaard Larsen, et al. Cells. 2020 Oct;9(10):2316. PMC7603200, Figure 4
Pathway figure: Connection between the PI3K/AKT/mTOR pathway and GLI activity
